# TGF-beta receptor II-TGF-beta3 complex

Organism: Homo sapiens
Source: CORUM
Purification: comigration in non denaturing gel electrophoresis
Reference: PMID 16289576

TGF-beta 3 binds to TGF-beta receptor type II sequentially.

Subunits (2):
- TGFB3 (transforming growth factor beta 3): Transforming growth factor beta-3 proprotein; 1 copies
- TGFBR2 (transforming growth factor beta receptor 2): TGF-beta receptor type-2; 2 copies

Functions: protein binding; plasma membrane; transforming growth factor beta receptor signaling pathway; protein-containing complex assembly
